Organism: Homo sapiens
Source: DisGeNet, disease

Members (4):
1. ABCC8, GCK, INS, KCNJ11

Category: DIABETES MELLITUS, PERMANENT NEONATAL, WITH NEUROLOGIC FEATURES